EC 4.6.1.2: guanylate cyclase (BRENDA) (part 14 of 20)
Reaction: GTP = 3',5'-cyclic GMP + diphosphate

Source tissue (continued):
- platelet; Homo sapiens [Asano 1977, Boehme 1974, Bruene 1990, Chhajlani 1989, Koglin 2004]
- platelet (atrial natriuretic peptide stimulated membrane-bound GC); Oryctolagus cuniculus [Rambotti 2002]
- promastigote; Leishmania donovani [Karmakar 2006]
- prostate cancer cell; Homo sapiens [Haramis 2008]
- pseudopodium (sGC protein enriched at the leading edge of the cell during chemotaxis); Dictyostelium discoideum [Veltman 2006]
- pulmonary artery smooth muscle cell; Homo sapiens [Riego 2009]
- renal medulla; Rattus norvegicus [Craven 1976, Neer 1975]
- respiratory tract; Cavia porcellus [Antosova 2008]
- reticulum trabeculare; Sus scrofa [Ellis 2008]
- retina; Bos taurus, Lithobates catesbeianus, Rhinella marina, Ambystoma tigrinum, Mus musculus, Homo sapiens, Danio rerio [Gorczyca 1994, Fleischman 1979, Krishnan 1978, Hakki 1990, Hayashi 1991, Koch 1991, Wolbring 1999, Aparicio 1995, Koutalos 1995, Horio 1991, Yamazaki 2005, Baehr 2007, Rosenzweig 2009, Peshenko 2008, Makino 2008, Behnen 2009, Peshenko 2011, Duda 2015, Peshenko 2015]
- retina (isozyme GC-E); Homo sapiens [Kuhn 2009]
- retina (isozyme GC-F); Homo sapiens [Kuhn 2009]
- retina (isozymes GC-E and GC-F are colocalized within the same photoreceptor cells of the retina); Mus musculus, Homo sapiens [Kuhn 2009]
- retina (natriuretic peptide-activated guanylate cyclase NPR-A is expressed in several layers of the retina including amacrine cells and the ganglion cell layer); Rattus norvegicus [Abdelalim 2008]
- retina (natriuretic peptide-activated guanylate cyclase NPR-B is expressed in several layers of the retina including amacrine cells and the ganglion cell layer); Rattus norvegicus [Abdelalim 2008]
- retina (present at high levels in inner retina but barely detectable in outer retina, ganglion cells exhibit moderate staining for sGC, strong immunostaining in subpopulations of bipolar and amacrine cells, weak staining in rod bipolar cells); Rattus norvegicus [Ding 2007]
- retina (soluble guanylate cyclase accounts for nearly 10% of the total guanylate cyclase activity of the retina); Bos taurus [Sitaramayya 2002]
- retina (soluble guanylate cyclase accounts for nearly 20% of the total guanylate cyclase activity of the retina); Mus musculus [Sitaramayya 2002]
- retina (three membrane-bound sensory guanylate cyclases expressed in photoreceptor cells of the developing and adult zebrafish retina, expression analysis, overview); Danio rerio [Raetscho 2009]
- retina (type 1 membrane-bound guanylate cyclase is expressed exclusively in the retina); Danio rerio [Maddison 2009]
- retinal rod; Mus musculus [Baehr 2007]
- retinal rod (ROS-GC1); Homo sapiens [Jankowska 2008]
- root; Ipomoea nil [Szmidt-Jaworska 2008]
- seedling; Ipomoea nil [Szmidt-Jaworska 2008]
- sensory cell; Lymnaea stagnalis [Ribeiro 2010]
- SH-SY5Y cell; Homo sapiens [Lee 2009, Riego 2009]
- skeletal muscle (isozyme GC-G); Mus musculus [Kuhn 2009]
- skin (expression of soluble guanylate cyclase is significantly higher in white vs. black sheep skin both at the mRNA and protein levels); Ovis aries [Yang 2016]
- slug stage (upon development, mRNA expression of guanylyl cyclase GCA decreases about 5fold during aggregation and subsequently rises, reaching a maximum during the slug stage); Dictyostelium discoideum [Veltman 2004]
- small intestine (upper villous and crypt cells); Rattus norvegicus [De Jonge 1975]
- smooth muscle; Bos taurus, Rattus norvegicus, Mus musculus [Borges 2001, El-Awady 2008, Mergia 2009, Fusi 2008]
- smooth muscle (gastrointestinal); Rattus norvegicus [Vanneste 2008]
- smooth muscle (gastrointestinal smooth muscle); Oryctolagus cuniculus [Murthy 2008]
- smooth muscle (gastrointestinal tract, muscularis mucosae and vasculature); Cavia porcellus [Iino 2008]
- smooth muscle (lower esophageal sphincter circular smooth muscle); Didelphis albiventris [Matsuda 2008]
- smooth muscle (protein expression of the alpha1- and beta1-sGC isoforms is significantly lower in the adult compared with the newborn bronchial tissue); Rattus norvegicus [Belik 2007]
- smooth muscle (pulmonary artery smooth muscle layer); Mus musculus, Homo sapiens, Rattus norvegicus [Schermuly 2008]
- smooth muscle (tracheal and lung tissue smooth muscle); Cavia porcellus [Antosova 2008]
- smooth muscle cell; Mus musculus, Homo sapiens, Oryctolagus cuniculus [Zhou 2008a, Hoenicka 2008, Usami 2008]
- smooth muscle cell (primary aortic smooth muscle cells); Cricetinae [Sayed 2008]
- smooth muscle cell (vascular); Homo sapiens, Bos taurus [Marro 2008, Maron 2009]
- sperm; Homo sapiens [Jankowska 2008]
- sperm (isozyme GC-G); Mus musculus [Kuhn 2009]
- sperm (predominantly expressed from round spermatids to spermatozoa in mouse testis at both the mRNA and protein levels); Mus musculus [Huang 2006]
- sperm tail; Patiria pectinifera, Asterias amurensis, Asterias forbesi [Nakachi 2008]
- spermatozoon; Arbacia punctulata, Homo sapiens [Ramarao 1988, Radany 1983, Garbers 1976, Ramarao 1991, Jankowska 2008]
- spinal cord (NO-GC is distinctly expressed in neurons of the mouse dorsal horn); Mus musculus [Schmidtko 2008]
- spinal cord (present at weaker levels); Rattus norvegicus [Ding 2007]
- stellate cell; Rhyacophila dorsalis [Secca 2011]
- stomach (gastrointestinal smooth muscle); Oryctolagus cuniculus [Murthy 2008]
- stomach (smooth muscle, low enzyme expression); Cavia porcellus [Iino 2008]
- subiculum (shows high expression of beta1, moderate of alpha2, and low of alpha1); Rattus norvegicus [Pifarre 2007]
- substantia nigra (moderate expression of beta1, alpha subunits expression is very low); Rattus norvegicus [Pifarre 2007]
- sweat gland (atrial natriuretic peptide stimulated membrane-bound GC and guanylin-stimulated GC-C); Homo sapiens [Rambotti 2002]
- T-84 cell (colon cancer cell line); Homo sapiens [Tian 2008]
- tail; Rattus norvegicus [Hoenicka 2008]
- testis; Rattus norvegicus, Mus musculus [Spruill 1979, Lin 2008, Shpakov 2010]
- testis (detectable at day 18 of postnatal development and thereafter increasing progressively); Mus musculus [Huang 2006]
- thalamus (high levels of mRNA for the three subunits in the medial habenula, in other thalamic nuclei mainly beta1 mRNA); Rattus norvegicus [Pifarre 2007]
- thalamus (many of the thalamic nuclei contain the three subunits, alpha1 and beta1 mRNA in both the anterior and posterior ventralis nuclei and in the pulvinar and reticular nuclei, alpha2 subunit mRNA is present at low levels in the pulvinar nucleus and barely detectable in other thalamic nuclei); Macaca fascicularis [Pifarre 2007]
- thymocyte; Bos taurus [Kaever 1984]
- thyroid gland; Bos taurus [Bocanera 1999]
- trabecular meshwork; Homo sapiens, Sus scrofa [Ellis 2008]
- trachea (GC-B is the predominant functional membrane-bound guanylyl cyclase subtype); Bos taurus [Borges 2001]
- tracheal smooth muscle; Bos taurus [Alfonzo 2006]
- umbilical vein endothelial cell; Homo sapiens [Morbidelli 2010]
- uterus; Rattus norvegicus [Shpakov 2010]
- vascular smooth muscle cell; Homo sapiens [Ruiz-Stewart 2004, Miller 2010]
- vascular system; Mus musculus, Homo sapiens, Rattus norvegicus, Sus scrofa, Bos taurus, Oryctolagus cuniculus, Canis lupus familiaris, Ovis aries [Hoenicka 2008, Schreier 2008, Schmidt 2009, Tesmer 2008]
- Y-organ (CsGC-YO1 transcript abundance during a molt cycle, overview); Callinectes sapidus [Zheng 2008]
- Y-organ (abundance of the CsCG-YO1 transcript in Y-organs during a molt cycle: the level of CsGC-YO1 in Y-organs is elevated during intermolt, C4, and lower during premolt stages D1-D3); Callinectes sapidus [Zheng 2008]

Post-translational modification:
- enzyme sGC maturation involves posttranslational heme insertion into the apo-sGCbeta subunit, followed by binding of sGCbeta to sGCalpha to form the sGC heterodimer. Heme insertion triggers cytosolic chaperone Hsp90 dissociation from sGCbeta1, and this allows it to bind an sGCalpha1 subunit to form the mature sGC heterodimer; Mammalia [Stuehr 2021]
- glycoprotein; Mus musculus, Homo sapiens [Huang 2006, Dickey 2016]
- glycoprotein (glycosylation is an important mediator of enzyme folding and function); Homo sapiens [Arshad 2013]
- phosphoprotein (activation by Src kinase-dependent phosphorylation of sGC beta1-subunit-Tyr192); Mus musculus, Homo sapiens [Gambaryan 2008]
- phosphoprotein (c-Src-dependent phosphorylation of sGC, inhibits NO-sensitive sGC activity. Phosphorylation sGC is blocked by methoctramine, pertussis toxin, LY294002, or PP2, but not by m3 receptor antagonist 4-DAMP, regulation of sGC phosphorylation); Oryctolagus cuniculus [Murthy 2008]
- phosphoprotein (sGC is phosphorylated at Ser64 of the alpha1 subunit by the cGMP-dependent protein kinase, which leads to sGC inhibition, no phosphorylation of the enzyme mutant S64A alpha1/beta1 sGC, mutational determination of the phosphorylation site, overview); Rattus norvegicus [Zhou 2008b]
- proteolytic modification; Mus musculus [Huang 2006]
- side-chain modification (ADP-ribosylation); Bos taurus [Tomita 1997]
- side-chain modification (glycoprotein); Arbacia punctulata, Bos taurus [Radany 1983, Horio 1991]
- side-chain modification (phosphorylation); Arbacia punctulata [Ramarao 1991]

Variants:
- GC-C knckout in intestinal epithelial cells increases apoptosis following radiation-injury, supplementation with cGMP ameliorates radiation-induced apoptosis, overview; Mus musculus [Garin-Laflam 2009]
- GC1-/-, GC2-/- and GC1/GC2 double knock-out mice, GC1 expression level is maintained in GC2-/- retina and GC2 expression level is maintained in GC1-/- retina. Deletion of GC1 and GC2 renders rod and cone photoreceptors nonfunctional and unstable. In the rod outer segments of guanylate cyclase double knock-out mice, guanylate cyclase-activating proteins 1 and 2, and cyclic GMP phosphodiesterase are undetectable, although rhodopsin and transducin alpha-subunit are mostly unaffected. Outer segment membranes of GC1-/- and GC double knock-out cones are destabilized and devoid of cone transducin (alpha- and gamma-subunits), cone phosphodiesterase, and G protein-coupled receptor kinase 1, whereas cone pigments are present at reduced levels. Down-regulated proteins show normal RNA transcript levels, indicating that down-regulation is posttranslational; Mus musculus [Baehr 2007]
- GCC lacking the amino acids from the conserved 63 amino acid span, localized in an unpolarized manner at both the apical and basolateral membranes, GCC protein lacking 32 or 52 amino acids from the COOH terminus, both mutations have no effect on the apical localization of GCC; Rattus norvegicus [Hodson 2006]
- ONE-GCdeltaext mutant, deleted extracellular domain of ONE-GC, basal guanylate cyclase activity almost identical to that of wild-type, deletion of the extracellular domain has no effect on the tertiary structure of the protein, cannot be stimulated by uroguanylin. Tm bound mutant and soluble cat mutant, both have intrinsic catalytic activity, mutations have not effect on their tertiary structures; Rattus norvegicus [Duda 2008]
- alpha1-sGC and beta1-sGC deletion mutants, coexpression of alpha1-YNV deletion mutants with wild-type-beta1-YCV as well as beta1-YCV deletion mutants with wild-type-beta1-YNV-sGC results in functional heterodimerization of both sGC subunits in the cytosol of the cell; Rattus norvegicus [Rothkegel 2007]
- basal cGMP levels are lower in sGCalpha1 knockout strips but NO still significantly increases cGMP levels versus basal. In conclusion, in the absence of sGCalpha1beta1, exogenous NO is able to partially act through sGCalpha2beta1, comparison of the soluble guanylate cyclase (sGC) isoforms ?1?1 and ?2?1, and of wild-type with sGCalpha1 knockout mice in the relaxation of distal colon by exogenous NO and by NANC nerve stimulation, overview; Mus musculus [Dhaese 2008a]
- construction and phenotype of sGCalpha1 KO mice, expression levels of sGC subunits are altered in the mutant compared to the wild-type mice, the KO mice show reduced enzyme activation and induced muscle relaxation by CO, overview; Mus musculus [De Backer 2008]
- construction of GC-A knockout mice that show significant chronic hypervolemic hypertension, phenotype, overview; Mus musculus [Schreier 2008]
- construction of a deletion mutant of ANF-RGC lacking the 669WTAPELL675 motif; Mus musculus [Duda 2009]
- construction of a mutant GC-ADELTALys314-Gln330 and transfection into HEK-293 cells leading to complete inhibition of binding of atrial natriuretic peptide and atrial natriuretic peptide-induced cyclic GMP formation, overview. Alternative splicing does not affect membrane localization of GC-A, overview; Mus musculus [Hartmann 2008]
- construction of a truncated GCC 1-430 construct, GCC ECD, containing the extracellular ligand-binding domain and a C-terminus His6-tag in in colorectal cancer cells using a viral vector, overview; Mus musculus [Snook 2008]
- construction of heme domain mutant comprising residues beta1(1-194) or beta2(1-217); Rattus norvegicus [Derbyshire 2008]
- construction of isozyme sGCalpha1-deficient mice, in contrast to wild-type mice, the neurologic and myocardial functions are reduced in cardiac arrest and cardiopulmonary resuscitation, CPR, the detrimental effects are associated with enhanced inflammation of heart and liver, and increased cell death in heart, liver, and brain, which can be prevented by overexpression of NO synthase 3, overview; Mus musculus [Nishida 2009]
- construction of knockout mice; Mus musculus [Hoenicka 2008]
- construction of mice deficient in one of the two isozymes NO-GC1 and NO-GC2 or in both, phenotypes, overview; Mus musculus [Mergia 2009]
- deletion of a residues Tyr1016-Ser1103 fragment in RetGC1 does not block GCAP2 binding to the cyclase; Homo sapiens [Peshenko 2015]
- deletion of the gene coding for the atypical sGC, gcy-35, results in loss of O2-dependent behavioral preference for 5-12% oxygen in worms, also prevents the expression of a feeding behavioral polymorphism; Caenorhabditis elegans [Vermehren 2006]

References:
[Ramarao 1988] Ramarao, C.S.; Garbers, D.L. Purification and properties of the phosphorylated form of guanylate cyclase (1988), J. Biol. Chem., 263, 1524-1529.
[Kaever 1984] Kaever, V.; Szamel, M.; Goppelt, M.; Resch, K. Characterization and subcellular localization of nucleotide cyclases in calf thymus lymphocytes (1984), Biochim. Biophys. Acta, 776, 133-143.
[Radany 1983] Radany, E.W.; Gerzer, R.; Garbers, D.L. Purification and characterization of particulate guanylate cyclase from sea urchin spermatozoa (1983), J. Biol. Chem., 258, 8346-8351.
[Gorczyca 1994] Gorczyca, W.A.; VanHooser, J.P.; Palczewski, K. Nucleotide inhibitors and activators of retinal guanylyl cyclase (1994), Biochemistry, 33, 3217-3222.
[Spruill 1979] Spruill, W.A.; Steiner, A.L.; Earp, H.S. Characterization of rat testicular guanylate cyclase during development (1979), Biochim. Biophys. Acta, 587, 484-494.
[Fleischman 1979] Fleischman, D.; Denisevich, M. Guanylate cyclase of isolated bovine retinal rod axonemes (1979), Biochemistry, 18, 5060-5066.
[Krishnan 1978] Krishnan, N.; Fletcher, R.T.; Chader, G.J.; Krishna, G. Characterization of guanylate cyclase of rod outer segments of the bovine retina (1978), Biochim. Biophys. Acta, 523, 506-515.
[Asano 1977] Asano, T.; Hidaka, H. Purification of guanylate cyclase from human platelets and effect of arachidonic acid peroxide (1977), Biochem. Biophys. Res. Commun., 78, 910-918.
[Craven 1976] Craven, P.A.; DeRubertis, F.R. Properties and subcellular distribution of guanylate cyclase activity in rat renal medulla: correlation with tissue content of guanosine 3 ,5 -monophosphate (1976), Biochemistry, 15, 5131-5137.
[Garbers 1976] Garbers, D.L. Sea urchin sperm guanylate cyclase. Purification and loss of cooperativity (1976), J. Biol. Chem., 251, 4071-4077.
[Neer 1975] Neer, E.J.; Sukiennnik, E.A. Guanylate cyclase from the rat renal medulla. Physical properties and comparison with adenylate cyclase (1975), J. Biol. Chem., 250, 7905-7909.
[De Jonge 1975] De Jonge, H.R. Properties of guanylate cyclase and levels of cyclic GMP in rat small intestinal villous and crypt cells (1975), FEBS Lett., 55, 143-152.
[Boehme 1974] Boehme, E.; Jung, R.; Mechler, I. Guanylate cyclase in human platelets (1974), Methods Enzymol., 38C, 199-202.
[Hakki 1990] Hakki, S.; Sitaramayya, A. Guanylate cyclase from bovine rod outer segments: solubilization, partial purification, and regulation by inorganic pyrophosphate (1990), Biochemistry, 29, 1088-1094.
[Hayashi 1991] Hayashi, F.; Yamazaki, A. Polymorphism in purified guanylate cyclase from vertebrate rod photoreceptors (1991), Proc. Natl. Acad. Sci. USA, 88, 4746-4750.
[Koch 1991] Koch, K.W. Purification and identification of photoreceptor guanylate cyclase (1991), J. Biol. Chem., 266, 8634-8637.
[Bruene 1990] Bruene, B.; Schmidt, K.U.; Ullrich, V. Activation of soluble guanylate cyclase by carbon monoxide and inhibition by superoxide anion (1990), Eur. J. Biochem., 192, 683-688.
[Wolbring 1999] Wolbring, G.; Baehr, W.; Palczewski, K.; Schnetkamp, P.P. Light inhibition of bovine retinal rod guanylyl cyclase mediated by beta gamma-transducin (1999), Biochemistry, 38, 2611-2616.
[Bocanera 1999] Bocanera, L.V.; Martinetto, H.; Flawia, M.M.; Pisarev, M.A. Partial characterization of guanylyl cyclase activity in calf thyroid (1999), Endocr. Res., 25, 215-228.
[Aparicio 1995] Aparicio, J.G.; Applebury, M.L. The bovine photoreceptor outer segment guanylate cyclase: purification, kinetic properties, and molecular size (1995), Protein Expr. Purif., 6, 501-511.
[Chhajlani 1989] Chhajlani, V.; Axelsson, K.; Ahlner, J.; Wikberg, J.E.S. Purification of soluble guanylate cyclase enzyme from human platelets (1989), Biochem. Int., 19, 1039-1044.
[Tomita 1997] Tomita, T.; Tsuyama, S.; Imai, Y.; Kitagawa, T. Purification of bovine soluble guanylate cyclase and ADP-ribosylation on its small subunit by bacterial toxins (1997), J. Biochem., 122, 531-536.
[Koutalos 1995] Koutalos, Y.; Nakatani, K.; Tamura, T.; Yau, K.W. Characterization of guanylate cyclase activity in single retinal rod outer segments (1995), J. Gen. Physiol., 106, 863-890.
[Horio 1991] Horio, Y.; Murad, F. Purification of guanylyl cyclase from rod outer segments (1991), Biochim. Biophys. Acta, 1133, 81-88.
[Ramarao 1991] Ramarao, C.S.; Garbers, D.L. Purification of membrane form of guanylyl cyclase (1991), Methods Enzymol., 195, 373-376.
[Borges 2001] Borges, A.; de Villarroel, S.S.; Winand, N.J.; de Becemberg, I.L.; Alfonzo, M.J.; de Alfonzo, R.G. Molecular and biochemical characterization of a CNP-sensitive guanylyl cyclase in bovine tracheal smooth muscle (2001), Am. J. Respir. Cell Mol. Biol., 25, 98-103.
[Koglin 2004] Koglin, M.; Behrends, S. Native human nitric oxide sensitive guanylyl cyclase: purification and characterization (2004), Biochem. Pharmacol., 67, 1579-1585.
[Sitaramayya 2002] Sitaramayya, A. Soluble guanylate cyclases in the retina (2002), Mol. Cell. Biochem., 230, 177-186.
[Rambotti 2002] Rambotti, M.G.; Spreca, A.; Giambanco, I.; Sorci, G.; Donato, R. Ultracytochemistry as a tool for the study of the cellular and subcellular localization of membrane-bound guanylate cyclase (GC) activity. Applicability to both receptor-activated and receptor-independent GC activity (2002), Mol. Cell. Biochem., 230, 85-96.
[Ruiz-Stewart 2004] Ruiz-Stewart, I.; Tiyyagura, S.R.; Lin, J.E.; Kazerounian, S.; Pitari, G.M.; Schulz, S.; Martin, E.; Murad, F.; Waldman, S.A. Guanylyl cyclase is an ATP sensor coupling nitric oxide signaling to cell metabolism (2004), Proc. Natl. Acad. Sci. USA, 101, 37-42.
[Yamazaki 2005] Yamazaki, M.; Usukura, J.; Yamazaki, R.K.; Yamazaki, A. ATP binding is required for physiological activation of retinal guanylate cyclase (2005), Biochem. Biophys. Res. Commun., 338, 1291-1298.
[Veltman 2004] Veltman, D.M.; Bosgraaf, L.; van Haastert, P.J.M. Unusual guanylyl cyclases and cGMP signaling in Dictyostelium discoideum (2004), Vitam. Horm., 69, 95-115.
[Belik 2007] Belik, J.; Hehne, N.; Pan, J.; Behrends, S. Soluble guanylate cyclase-dependent relaxation is reduced in the adult rat bronchial smooth muscle (2007), Am. J. Physiol. Lung Cell Mol. Physiol., 292, L699-L703.
[Duda 2008] Duda, T.; Sharma, R.K. ONE-GC membrane guanylate cyclase, a trimodal odorant signal transducer (2008), Biochem. Biophys. Res. Commun., 367, 440-445.
[Huang 2006] Huang, Y.H.; Wei, C.C.; Su, Y.H.; Wu, B.T.; Ciou, Y.Y.; Tu, C.F.; Cooper, T.G.; Yeung, C.H.; Chu, S.T.; Tsai, M.T.; Yang, R.B. Localization and characterization of an orphan receptor, guanylyl cyclase-G, in mouse testis and sperm (2006), Endocrinology, 147, 4792-4800.
[Karmakar 2006] Karmakar, S.; Ukil, A.; Mukherjee, S.; Das, P.K. Regulation of guanylyl cyclase by intracellular Ca2+ in relation to the infectivity of the protozoan parasite, Leishmania donovani (2006), Int. J. Biochem. Cell Biol., 38, 1277-1289.
[Baehr 2007] Baehr, W.; Karan, S.; Maeda, T.; Luo, D.G.; Li, S.; Bronson, J.D.; Watt, C.B.; Yau, K.W.; Frederick, J.M.; Palczewski, K. The function of guanylate cyclase 1 and guanylate cyclase 2 in rod and cone photoreceptors (2007), J. Biol. Chem., 282, 8837-8847.
[Pifarre 2007] Pifarre, P.; Garcia, A.; Mengod, G. Species differences in the localization of soluble guanylyl cyclase subunits in monkey and rat brain (2007), J. Comp. Neurol., 500, 942-957.
[Ding 2007] Ding, J.D.; Weinberg, R.J. Distribution of soluble guanylyl cyclase in rat retina (2007), J. Comp. Neurol., 502, 734-745.
[Vermehren 2006] Vermehren, A.; Langlais, K.K.; Morton, D.B. Oxygen-sensitive guanylyl cyclases in insects and their potential roles in oxygen detection and in feeding behaviors (2006), J. Insect Physiol., 52, 340-348.
[Alfonzo 2006] Alfonzo, M.J.; de Aguilar, E.P.; de Murillo, A.G.; de Villarroel, S.S.; de Alfonzo, R.G.; Borges, A.; de Becemberg, I.L. Characterization of a G protein-coupled guanylyl cyclase-B receptor from bovine tracheal smooth muscle (2006), J. Recept. Signal Transduct. Res., 26, 269-297.
[Veltman 2006] Veltman, D.M.; Van Haastert, P.J. Guanylyl cyclase protein and cGMP product independently control front and back of chemotaxing Dictyostelium cells (2006), Mol. Biol. Cell, 17, 3921-3929.
[Rothkegel 2007] Rothkegel, C.; Schmidt, P.M.; Atkins, D.J.; Hoffmann, L.S.; Schmidt, H.H.; Schroeder, H.; Stasch, J.P. Dimerization region of soluble guanylate cyclase characterized by bimolecular fluorescence complementation in vivo (2007), Mol. Pharmacol., 72, 1181-1190.
[Hodson 2006] Hodson, C.A.; Ambrogi, I.G.; Scott, R.O.; Mohler, P.J.; Milgram, S.L. Polarized apical sorting of guanylyl cyclase C is specified by a cytosolic signal (2006), Traffic, 7, 456-464.
[Garin-Laflam 2009] Garin-Laflam, M.P.; Steinbrecher, K.A.; Rudolph, J.A.; Mao, J.; Cohen Md, M.B. Activation of guanylate cyclase C signaling pathway protects intestinal epithelial cells from acute radiation-induced apoptosis (2009), Am. J. Physiol. Gastrointest. Liver Physiol., 296, 740-749.
[Zhou 2008a] Zhou, Z.; Pyriochou, A.; Kotanidou, A.; Dalkas, G.; van Eickels, M.; Spyroulias, G.; Roussos, C.; Papapetropoulos, A. Soluble guanylyl cyclase activation by HMR-1766 (ataciguat) in cells exposed to oxidative stress (2008), Am. J. Physiol. Heart Circ. Physiol., 295, H1763-H1771.
[Zhou 2008b] Zhou, Z.; Sayed, N.; Pyriochou, A.; Roussos, C.; Fulton, D.; Beuve, A.; Papapetropoulos, A. Protein kinase G phosphorylates soluble guanylyl cyclase on serine 64 and inhibits its activity (2008), Arterioscler. Thromb. Vasc. Biol., 28, 1803-1810.
[Rosenzweig 2009] Rosenzweig, D.H.; Nair, K.S.; Levay, K.; Peshenko, I.V.; Crabb, J.W.; Dizhoor, A.M.; Slepak, V.Z. Interaction of retinal guanylate cyclase with the alpha subunit of transducin: potential role in transducin localization (2009), Biochem. J., 417, 803-812.
[Derbyshire 2008] Derbyshire, E.R.; Gunn, A.; Ibrahim, M.; Spiro, T.G.; Britt, R.D.; Marletta, M.A. Characterization of two different five-coordinate soluble guanylate cyclase ferrous-nitrosyl complexes (2008), Biochemistry, 47, 3892-3899.
[Raetscho 2009] Raetscho, N.; Scholten, A.; Koch, K.W. Expression profiles of three novel sensory guanylate cyclases and guanylate cyclase-activating proteins in the zebrafish retina (2009), Biochim. Biophys. Acta, 1793, 1110-1114.
[Antosova 2008] Antosova, M.; Strapkova, A.; Turcan, T. Exogenous irritant-induced airway hyperreactivity and inhibition of soluble guanylyl cyclase (2008), Biol. Res. Nurs., 10, 93-101.
[Tian 2008] Tian, X.; Michal, A.M.; Li, P.; Wolfe, H.R.; Waldman, S.A.; Wickstrom, E. STa peptide analogs for probing guanylyl cyclase C (2008), Biopolymers, 90, 713-723.
[El-Awady 2008] El-Awady, M.S.; Smirnov, S.V.; Watson, M.L. Desensitization of the soluble guanylyl cyclase/cGMP pathway by lipopolysaccharide in rat isolated pulmonary artery but not aorta (2008), Br. J. Pharmacol., 155, 1164-1173.
[Haramis 2008] Haramis, G.; Zhou, Z.; Pyriochou, A.; Koutsilieris, M.; Roussos, C.; Papapetropoulos, A. cGMP-independent anti-tumour actions of the inhibitor of soluble guanylyl cyclase, ODQ, in prostate cancer cell lines (2008), Br. J. Pharmacol., 155, 804-813.
[Hoenicka 2008] Hoenicka, M.; Schmid, C. Cardiovascular effects of modulators of soluble guanylyl cyclase activity (2008), Cardiovasc. Hematol. Agents Med. Chem., 6, 287-301.
[Sayed 2008] Sayed, N.; Kim, D.D.; Fioramonti, X.; Iwahashi, T.; Duran, W.N.; Beuve, A. Nitroglycerin-induced S-nitrosylation and desensitization of soluble guanylyl cyclase contribute to nitrate tolerance (2008), Circ. Res., 103, 606-614.
[Nishida 2009] Nishida, T.; Yu, J.D.; Minamishima, S.; Sips, P.Y.; Searles, R.J.; Buys, E.S.; Janssens, S.; Brouckaert, P.; Bloch, K.D.; Ichinose, F. Protective effects of nitric oxide synthase 3 and soluble guanylate cyclase on the outcome of cardiac arrest and cardiopulmonary resuscitation in mice (2009), Crit. Care Med., 37, 256-262.
[Schreier 2008] Schreier, B.; Boerner, S.; Voelker, K.; Gambaryan, S.; Schaefer, S.C.; Kuhlencordt, P.; Gassner, B.; Kuhn, M. The heart communicates with the endothelium through the guanylyl cyclase-A receptor: acute handling of intravascular volume in response to volume expansion (2008), Endocrinology, 149, 4193-4199.
[Dhaese 2008a] Dhaese, I.; Vanneste, G.; Sips, P.; Buys, E.; Brouckaert, P.; Lefebvre, R.A. Involvement of soluble guanylate cyclase alpha1 and alpha2, and SKCa channels in NANC relaxation of mouse distal colon (2008), Eur. J. Pharmacol., 589, 251-259.
[Schermuly 2008] Schermuly, R.T.; Stasch, J.P.; Pullamsetti, S.S.; Middendorff, R.; Mueller, D.; Schlueter, K.D.; Dingendorf, A.; Hackemack, S.; Kolosionek, E.; Kaulen, C.; Dumitrascu, R.; Weissmann, N.; Mittendorf, J.; Klepetko, W.; Seeger, W.; Ghofrani, H.A.; Grimminger, F. Expression and function of soluble guanylate cyclase in pulmonary arterial hypertension (2008), Eur. Respir. J., 32, 881-891.
[Jankowska 2008] Jankowska, A.; Burczy?ska, B.; Duda, T.; Warchol, J.B. Rod outer segment membrane guanylate cyclase type 1 (ROS-GC1) calcium-modulated transduction system in the sperm (2008), Fertil. Steril., 93, 904-912.
[Matsuda 2008] Matsuda, N.M.; Lemos, M.C.; Feitosa, R.L. The effect of guanylate cyclase inhibitors on non-adrenergic and non-cholinergic neurogenic relaxations of the South American opossum lower esophageal sphincter (2008), Fundam. Clin. Pharmacol., 22, 299-304.
[Zheng 2008] Zheng, J.; Nakatsuji, T.; Roer, R.D.; Watson, R.D. Studies of a receptor guanylyl cyclase cloned from Y-organs of the blue crab (Callinectes sapidus), and its possible functional link to ecdysteroidogenesis (2008), Gen. Comp. Endocrinol., 155, 780-788.
[Schmidt 2009] Schmidt, H.H.; Schmidt, P.M.; Stasch, J.P. NO- and haem-independent soluble guanylate cyclase activators (2009), Handb. Exp. Pharmacol., 191, 309-339.
[Mergia 2009] Mergia, E.; Koesling, D.; Friebe, A. Genetic mouse models of the NO receptor soluble guanylyl cyclases (2009), Handb. Exp. Pharmacol., 191, 33-46.
[Kuhn 2009] Kuhn, M. Function and dysfunction of mammalian membrane guanylyl cyclase receptors: lessons from genetic mouse models and implications for human diseases (2009), Handb. Exp. Pharmacol., 191, 47-69.
[Usami 2008] Usami, S.; Kishimoto, I.; Saito, Y.; Harada, M.; Kuwahara, K.; Nakagawa, Y.; Nakanishi, M.; Yasuno, S.; Kangawa, K.; Nakao, K. Association of CT dinucleotide repeat polymorphism in the 5-flanking region of the guanylyl cyclase (GC)-A gene with essential hypertension in the Japanese (2008), Hypertens. Res., 31, 89-96.
[Ellis 2008] Ellis, D.Z.; Dismuke, W.M.; Chokshi, B.M. Characterization of soluble guanylate cyclase in NO-induced increases in aqueous humor outflow facility and in the trabecular meshwork (2008), Invest. Ophthalmol. Vis. Sci., 50, 1808-1813.
[Lin 2008] Lin, H.; Cheng, C.F.; Hou, H.H.; Lian, W.S.; Chao, Y.C.; Ciou, Y.Y.; Djoko, B.; Tsai, M.T.; Cheng, C.J.; Yang, R.B. Disruption of guanylyl cyclase-G protects against acute renal injury (2008), J. Am. Soc. Nephrol., 19, 339-348.
[Tesmer 2008] Tesmer, J.J. Guanylyl cyclase sees the light (2008), J. Biol., 7, 31.
[Marro 2008] Marro, M.L.; Peiro, C.; Panayiotou, C.M.; Baliga, R.S.; Meurer, S.; Schmidt, H.H.; Hobbs, A.J. Characterization of the human alpha1 beta1 soluble guanylyl cyclase promoter: key role for NF-kappaB(p50) and CCAAT-binding factors in regulating expression of the nitric oxide receptor (2008), J. Biol. Chem., 283, 20027-20036.
[Peshenko 2008] Peshenko, I.V.; Olshevskaya, E.V.; Dizhoor, A.M. Binding of guanylyl cyclase activating protein 1 (GCAP1) to retinal guanylyl cyclase (RetGC1). The role of individual EF-hands (2008), J. Biol. Chem., 283, 21747-21757.
[Hartmann 2008] Hartmann, M.; Skryabin, B.V.; Mueller, T.; Gazinski, A.; Schroeter, J.; Gassner, B.; Nikolaev, V.O.; Buenemann, M.; Kuhn, M. Alternative splicing of the guanylyl cyclase-A receptor modulates atrial natriuretic peptide signaling (2008), J. Biol. Chem., 283, 28313-28320.
[Makino 2008] Makino, C.L.; Peshenko, I.V.; Wen, X.H.; Olshevskaya, E.V.; Barrett, R.; Dizhoor, A.M. A role for GCAP2 in regulating the photoresponse. Guanylyl cyclase activation and rod electrophysiology in GUCA1B knock-out mice (2008), J. Biol. Chem., 283, 29135-29143.
[Maron 2009] Maron, B.A.; Zhang, Y.Y.; Handy, D.E.; Beuve, A.; Tang, S.S.; Loscalzo, J.; Leopold, J.A. Aldosterone increases oxidant stress to impair guanylyl cyclase activity by cysteinyl thiol oxidation in vascular smooth muscle cells (2009), J. Biol. Chem., 284, 7665-7672.
[Behnen 2009] Behnen, P.; Scholten, A.; Raetscho, N.; Koch, K.W. The cone-specific calcium sensor guanylate cyclase activating protein 4 from the zebrafish retina (2009), J. Biol. Inorg. Chem., 14, 89-99.
[Snook 2008] Snook, A.E.; Stafford, B.J.; Li, P.; Tan, G.; Huang, L.; Birbe, R.; Schulz, S.; Schnell, M.J.; Thakur, M.; Rothstein, J.L.; Eisenlohr, L.C.; Waldman, S.A. Guanylyl cyclase C-induced immunotherapeutic responses opposing tumor metastases without autoimmunity (2008), J. Natl. Cancer Inst., 100, 950-961.
[Schmidtko 2008] Schmidtko, A.; Gao, W.; Koenig, P.; Heine, S.; Motterlini, R.; Ruth, P.; Schlossmann, J.; Koesling, D.; Niederberger, E.; Tegeder, I.; Friebe, A.; Geisslinger, G. cGMP produced by NO-sensitive guanylyl cyclase essentially contributes to inflammatory and neuropathic pain by using targets different from cGMP-dependent protein kinase I (2008), J. Neurosci., 28, 8568-8576.
[Lee 2009] Lee, H.G.; Kim, S.Y.; Kim, d.u..S.; Seo, S.R.; Lee, S.I.; Shin, D.M.; De Smet, P.; Seo, J.T. 1H-[1,2,4]oxadiazolo[4,3-a]quinoxalin-1-one inhibits neurite outgrowth and causes neurite retraction in PC12 cells independently of soluble guanylyl cyclase (2009), J. Neurosci. Res., 87, 269-277.
[Fusi 2008] Fusi, F.; Ferrara, A.; Koorbanally, C.; Crouch, N.R.; Mulholland, D.A.; Sgaragli, G. Vascular myorelaxing activity of isolates from South African Hyacinthaceae partly mediated by activation of soluble guanylyl cyclase in rat aortic ring preparations (2008), J. Pharm. Pharmacol., 60, 489-497.
[Murthy 2008] Murthy, K.S. Inhibitory phosphorylation of soluble guanylyl cyclase by muscarinic m2 receptors via Gbetagamma-dependent activation of c-Src kinase (2008), J. Pharmacol. Exp. Ther., 325, 183-189.
[Szmidt-Jaworska 2008] Szmidt-Jaworska, A.; Jaworski, K.; Kopcewicz, J. Effect of light on soluble guanylyl cyclase activity in Pharbitis nil seedlings (2008), J. Photochem. Photobiol. B Biol., 93, 9-15.
[Gambaryan 2008] Gambaryan, S.; Kobsar, A.; Hartmann, S.; Birschmann, I.; Kuhlencordt, P.J.; Mueller-Esterl, W.; Lohmann, S.M.; Walter, U. NO-synthase-/NO-independent regulation of human and murine platelet soluble guanylyl cyclase activity (2008), J. Thromb. Haemost., 6, 1376-1384.
[Nakachi 2008] Nakachi, M.; Matsumoto, M.; Terry, P.M.; Cerny, R.L.; Moriyama, H. Identification of guanylate cyclases and related signaling proteins in sperm tail from sea stars by mass spectrometry (2008), Mar. Biotechnol., 10, 564-571.
[Duda 2009] Duda, T.; Bharill, S.; Wojtas, I.; Yadav, P.; Gryczynski, I.; Gryczynski, Z.; Sharma, R.K. Atrial natriuretic factor receptor guanylate cyclase signaling: new ATP-regulated transduction motif (2009), Mol. Cell. Biochem., 324, 39-53.
[Maddison 2009] Maddison, L.A.; Lu, J.; Victoroff, T.; Scott, E.; Baier, H.; Chen, W. A gain-of-function screen in zebrafish identifies a guanylate cyclase with a role in neuronal degeneration (2009), Mol. Genet. Genomics, 281, 551-563.
[De Backer 2008] De Backer, O.; Elinck, E.; Sips, P.; Buys, E.; Brouckaert, P.; Lefebvre, R.A. Role of the soluble guanylyl cyclase alpha1/alpha2 subunits in the relaxant effect of CO and CORM-2 in murine gastric fundus (2008), Naunyn Schmiedebergs Arch. Pharmacol., 378, 493-502.
[Iino 2008] Iino, S.; Horiguchi, K.; Nojyo, Y. Interstitial cells of Cajal are innervated by nitrergic nerves and express nitric oxide-sensitive guanylate cyclase in the guinea-pig gastrointestinal tract (2008), Neuroscience, 152, 437-448.
[Abdelalim 2008] Abdelalim, E.M.; Masuda, C.; Tooyama, I. Expression of natriuretic peptide-activated guanylate cyclases by cholinergic and dopaminergic amacrine cells of the rat retina (2008), Peptides, 29, 622-628.
[Vanneste 2008] Vanneste, G.; Van Nassauw, L.; Kalfin, R.; Van Colen, I.; Elinck, E.; Van Crombruggen, K.; Timmermans, J.P.; Lefebvre, R.A. Jejunal cholinergic, nitrergic, and soluble guanylate cyclase activity in postoperative ileus (2008), Surgery, 144, 410-426.
[Morbidelli 2010] Morbidelli, L.; Pyriochou, A.; Filippi, S.; Vasileiadis, I.; Roussos, C.; Zhou, Z.; Loutrari, H.; Waltenberger, J.; Stoessel, A.; Giannis, A.; Ziche, M.; Papapetropoulos, A. The soluble guanylyl cyclase inhibitor NS-2028 reduces vascular endothelial growth factor-induced angiogenesis and permeability (2010), Am. J. Physiol. Regul. Integr. Comp. Physiol., 298, R824-R832.
[Miller 2010] Miller, T.W.; Isenberg, J.S.; Roberts, D.D. Thrombospondin-1 is an inhibitor of pharmacological activation of soluble guanylate cyclase (2010), Br. J. Pharmacol., 159, 1542-1547.
[Riego 2009] Riego, J.A.; Broniowska, K.A.; Kettenhofen, N.J.; Hogg, N. Activation and inhibition of soluble guanylyl cyclase by S-nitrosocysteine: involvement of amino acid transport system L (2009), Free Radic. Biol. Med., 47, 269-274.
[Ribeiro 2010] Ribeiro, M.; Schofield, M.; Kemenes, I.; Benjamin, P.R.; OShea, M.; Korneev, S.A. Atypical guanylyl cyclase from the pond snail Lymnaea stagnalis: cloning, sequence analysis and characterization of expression (2010), Neuroscience, 165, 794-800.
[Peshenko 2011] Peshenko, I.V.; Olshevskaya, E.V.; Savchenko, A.B.; Karan, S.; Palczewski, K.; Baehr, W.; Dizhoor, A.M. Enzymatic properties and regulation of the native isozymes of retinal membrane guanylyl cyclase (RetGC) from mouse photoreceptors (2011), Biochemistry, 50, 5590-5600.
[Shpakov 2010] Shpakov, A.; Derkach, K.; Chistyakova, O.; Pertseva, M. Changes in the functional activity of membrane-bound guanylate cyclase forms in tissues of diabetic rats (2010), Dokl. Biochem. Biophys., 433, 219-222.
[Secca 2011] Secca, T.; Sciaccaluga, M.; Marra, A.; Barberini, L.; Bicchierai, M.C. Biochemical activity and multiple locations of particulate guanylate cyclase in Rhyacophila dorsalis acutidens (Insecta: Trichoptera) provide insights into the cGMP signalling pathway in Malpighian tubules (2011), J. Insect Physiol., 57, 521-528.
[Arshad 2013] Arshad, N.; Ballal, S.; Visweswariah, S.S. Site-specific N-linked glycosylation of receptor guanylyl cyclase C regulates ligand binding, ligand-mediated activation and interaction with vesicular integral membrane protein 36, VIP36 (2013), J. Biol. Chem., 288, 3907-3917.
[Yang 2016] Yang, S.; Zhang, J.; Ji, K.; Jiao, D.; Fan, R.; Dong, C. Characterization and expression of soluble guanylate cyclase in skins and melanocytes of sheep (2016), Acta Histochem., 118, 219-224 .
[Duda 2015] Duda, T.; Wen, X.H.; Isayama, T.; Sharma, R.K.; Makino, C.L. Bicarbonate modulates photoreceptor guanylate cyclase (ROS-GC) catalytic activity (2015), J. Biol. Chem., 290, 11052-11060 .
[Peshenko 2015] Peshenko, I.V.; Olshevskaya, E.V.; Dizhoor, A.M. Evaluating the role of retinal membrane guanylyl cyclase 1 (RetGC1) domains in binding guanylyl cyclase-activating proteins (GCAPs) (2015), J. Biol. Chem., 290, 6913-6924 .
[Dickey 2016] Dickey, D.M.; Edmund, A.B.; Otto, N.M.; Chaffee, T.S.; Robinson, J.W.; Potter, L.R. Catalytically active guanylyl cyclase B requires endoplasmic reticulum-mediated glycosylation, and mutations that inhibit this process cause dwarfism (2016), J. Biol. Chem., 291, 11385-11393 .
[Stuehr 2021] Stuehr, D.J.; Misra, S.; Dai, Y.; Ghosh, A. Maturation, inactivation, and recovery mechanisms of soluble guanylyl cyclase (2021), J. Biol. Chem., 296, 100336.